Reaction: 1-(1-Alkenyl)-sn-glycero-3-phosphate (MNXM1107814) + ethanolamine (MNXM218) = 1-(1-Alkenyl)-sn-glycero-3-phosphoethanolamine (MNXM730299) + H2O (WATER)
Not balanced or not checked.
Compounds:
- 1-(1-Alkenyl)-sn-glycero-3-phosphate (MNXM1107814; keggC:C15646), C5H10O6P*, charge 0, SMILES [*]/C=C\OC[C@@H](O)COP(=O)(O)O
- ethanolamine (MNXM218; chebi:57603), C2H8NO, charge 1, SMILES [NH3+]CCO
- 1-(1-Alkenyl)-sn-glycero-3-phosphoethanolamine (MNXM730299; keggC:C04635), C7H15NO6P*, charge 0, SMILES [*]/C=C\OC[C@@H](O)COP(=O)(O)OCCN
- H2O (WATER; mnx:WATER), H2O, charge 0, SMILES [H]O[H]

The same reaction in each source database:
- KEGG: 1-(1-Alkenyl)-sn-glycero-3-phosphoethanolamine + H2O <=> 1-(1-Alkenyl)-sn-glycero-3-phosphate + Ethanolamine

Names: 1-(1-alkenyl)-sn-glycero-3-phosphoethanolamine ethanolaminehydrolase; alkylglycerophosphoethanolamine phosphodiesterase
EC numbers: 3.1.4.39 (alkylglycerophosphoethanolamine phosphodiesterase)
Source identifiers: KEGG R07388
MetaNetX MNXR191296
